Relb: innate immunity interactions
Curated in InnateDB. Organism: Mus musculus.

Relb physically associates with Birc3 promoter (physical association). chromatin immunoprecipitation assay, B cell, bone marrow, PMID 25362179
Relb physically associates with Birc5 promoter (physical association). chromatin immunoprecipitation assay, B cell, bone marrow, PMID 25362179
Relb physically associates with Ccnb1 promoter (physical association). chromatin immunoprecipitation assay, B cell, bone marrow, PMID 25362179
Relb physically associates with Cdc20 promoter (physical association). chromatin immunoprecipitation assay, B cell, bone marrow, PMID 25362179